Organism: Homo sapiens
Category: Metabolite Pathway / Drug Action

Description:
Dexbrompheniramine is a first-generation ethanolamine H1-antihistamine. H1-antihistamines interfere with the agonist action of histamine at the H1 receptor and are administered to attenuate inflammatory process in order to treat conditions such as allergic rhinitis, allergic conjunctivitis, and urticaria. Reducing the activity of the NF-κB immune response transcription factor through the phospholipase C and the phosphatidylinositol (PIP2) signalling pathways also decreases antigen presentation and the expression of pro-inflammatory cytokines, cell adhesion molecules, and chemotactic factors. Furthermore, lowering calcium ion concentration leads to increased mast cell stability which reduces further histamine release. First-generation antihistamines readily cross the blood-brain barrier and cause sedation and other adverse central nervous system (CNS) effects (e.g. nervousness and insomnia). Second-generation antihistamines are more selective for H1-receptors of the peripheral nervous system (PNS) and do not cross the blood-brain barrier. Consequently, these newer drugs elicit fewer adverse drug reactions.

Proteins:
Nuclear factor NF-kappa-B p105 subunit (NFKB1, P19838); Inositol 1,4,5-trisphosphate receptor type 1 (ITPR1, Q14643); Protein kinase C alpha type (PRKCA, P17252); Voltage-dependent P/Q-type calcium channel subunit alpha-1A (CACNA1A, O00555); Voltage-dependent L-type calcium channel subunit beta-1 (CACNB1, Q02641); Voltage-dependent calcium channel subunit alpha-2/delta-2 (CACNA2D2, Q9NY47); Histamine H1 receptor (HRH1, P35367); Phospholipase

Genes in the diagram:
PRKCB, GNAQ, PLCB1

Compounds and other labels in the diagram:
Antigen; Calcium; Dexbrompheniramine; diacylglycerol; Histamine; Inhibition; Inositol 1,4,5-trisphosphate; Phosphatidylinositol 4,5-bisphosphate; Protein

References:
PMID 22035879, PMID 7913608, PMID 2174351, PMID 29126136, PMID 11118617, PMID 10760467, PMID 9628581, PMID 7945203, PMID 7852357, PMID 7500840, PMID 11176968, PMID 10049321, PMID 8898206, PMID 1385409, PMID 1309651, PMID 7916667, PMID 9880589, PMID 10766861, PMID 10762351

Pathway: Dexbrompheniramine H1-Antihistamine Immune Response Action Pathway (SMP0175073)